L-proline degradation into L-glutamate in Klebsiella pneumoniae

Class: Amino-acid degradation

Sub-pathway: L-glutamate from L-proline
Step 1 of 2: Bifunctional protein PutA, gene putA, UniProt P23725, EC 1.5.5.2, 1.2.1.88
  L-proline + a quinone = (S)-1-pyrroline-5-carboxylate + a quinol + H(+) [RHEA:23784]
  L-glutamate 5-semialdehyde + NAD(+) + H2O = L-glutamate + NADH + 2 H(+) [RHEA:30235]
  Cofactors: FAD
  Function: Oxidizes proline to glutamate for use as a carbon and nitrogen source. Also functions as a transcriptional repressor of the put operon.
  Evidence for the pathway: by similarity
Step 2 of 2: Bifunctional protein PutA, gene putA, UniProt P23725, EC 1.5.5.2, 1.2.1.88
  L-proline + a quinone = (S)-1-pyrroline-5-carboxylate + a quinol + H(+) [RHEA:23784]
  L-glutamate 5-semialdehyde + NAD(+) + H2O = L-glutamate + NADH + 2 H(+) [RHEA:30235]
  Cofactors: FAD
  Evidence for the pathway: by similarity
